rebaudioside A
Homo sapiens, Comparative Toxicogenomics Database, MeSH C025474

Rebaudioside A results in decreased expression of mRNA:
- ACE, BAX, CAV1, CCL2, CFLAR, EDN1, F2R, FLT1, ITGAV, KIT, PTGS2, SELE, TNFSF10 (PMID 31655124)

Rebaudioside A results in increased expression of mRNA:
- AGTR1, ALOX5, CALCA, EDNRA, FASLG, FGF1, MMP9, PF4 (PMID 31655124)

Effects on cell and tissue processes:
- [rebaudioside A results in increased negative regulation of mitotic cell cycle] which results in increased mitotic S phase, in Human Umbilical Vein Endothelial Cells (PMID 31655124)
- rebaudioside A results in increased negative regulation of mitotic cell cycle, in Human Umbilical Vein Endothelial Cells (PMID 31655124)
